Reaction: chloride (MNXM735978) [side 1] + torasemide carboxylic acid (MNXM744922) [side 2] = chloride (MNXM735978) [side 2] + torasemide carboxylic acid (MNXM744922) [side 1]
Mass and charge balanced. Transport between compartments.

The same reaction in each source database:
- BiGG: Chloride [cytosol] + Torasemide-M5 [extracellular] = Chloride [extracellular] + Torasemide-M5 [cytosol]

Names: Efflux of Torasemide-M5 into hepatic vein

Source identifiers: BiGG TMDM5OATt
MetaNetX MNXR163007
